Deoxycytidine
Organism: Mus musculus

Receptors in cell-cell communication lists:
1. Slc29a2 (Equilibrative nucleoside transporter 2): listed by MEBOCOST; metabolite transporter